67-kDa Laminin Receptor-Mediated Cellular Sensing System of Green Tea Polyphenol EGCG and Functional Food Pairing
67-kDa Laminin Receptor-Mediated Cellular Sensing System of Green Tea Polyphenol EGCG and Functional Food Pairing. Yoshinori Fujimura, et al. Molecules. 2022 Aug;27(16):5130. PMC9416087, F4

Activation of EGCG-sensing pathway following its binding to 67LR results in anti-inflammatory and anti-allergic actions. The anti-inflammatory effect of EGCG and EGCG3″Me results from inhibition of TLR signaling mediated by 67LR, Tollip, and RNF216. EGCG/EGCG3″Me binding to 67LR suppresses MRLC phosphorylation and the histamine release from basophils. EGCG/EGCG3″Me also inhibits ERK1/2 phosphorylation, reducing FcεRI expression.

Candidate Homo sapiens genes, from OCR of the figure and alias matching: SPG7, IRF6, NFKB1, RNF216, TOLLIP, NOS3, ENO4, SGCB, GUCY1A2, GUCY1A1, GUCY1B1, GUCY1B2, AKT1, AKT2, AKT3, RPSA, RPSA2, MAPK3, MAPK1, FCER1A, MS4A2, IGHE
